MNXR173784: 15-cis-phytoene:plastoquinone oxidoreductase

Reaction: 15-cis-phytoene + 2 Plastoquinone-1 = 9,9',15-tri-cis-zeta-carotene + 2 plastoquinol-1
Mass and charge balanced.
Compounds:
- 15-cis-phytoene (MNXM1370262; chebi:27787), C40H64, charge 0, SMILES CC(C)=CCC/C(C)=C/CC/C(C)=C/CC/C(C)=C/C=C\C=C(/C)CC/C=C(\C)CC/C=C(\C)CCC=C(C)C
- Plastoquinone-1 (MNXM723084; chebi:80663), C13H16O2, charge 0, SMILES CC(C)=CCC1=CC(=O)C(C)=C(C)C1=O
- 9,9',15-tri-cis-zeta-carotene (MNXM1716; chebi:48717), C40H60, charge 0, SMILES CC(C)=CCC/C(C)=C/CC/C(C)=C\C=C\C(C)=C\C=C/C=C(C)/C=C/C=C(/C)CC/C=C(\C)CCC=C(C)C
- plastoquinol-1 (MNXM77048; chebi:16323), C13H18O2, charge 0, SMILES CC(C)=CCC1=C(O)C(C)=C(C)C(O)=C1
EC numbers: 1.3.5.5 (15-cis-phytoene desaturase)

The same reaction in each source database:
- ModelSEED rxn16495 (15-cis-phytoene:plastoquinone oxidoreductase; R09652): 15-cis-Phytoene + 2 Plastoquinone = 2 Plastoquinol + 9,15,9'-tricis-zeta-Carotene
